CPLX1
Organism: Homo sapiens
Identifier: O14810
Protein name: Complexin-1

Regulation collected from pathway and interaction resources:
- Signalling regulators without a cited paper, each activates CPLX1: RAB3A, SLC17A7, SLC18A3, UNC13B [Wang]
- EGR1 (Early growth response protein 1) regulates transcription of CPLX1 [HOCOMOCO, PAZAR, DoRothEA confidence C; PMID 20690147]
- Binding partners, no direction known: SNAP25 [Cui2007, DIP, HINT, IntAct, Lit-BM-17, Wang; PMID 21785412, 21785414, 11832227, 12200427]; STX3 [CA1, Cui2007, Wang; PMID 7553862]

Intercellular roles and location: intracellular